MNXR115662: acetylesterase

Reaction: acetate + an alcohol = an acetyl ester + H2O
Not balanced or not checked.
Compounds:
- acetate (MNXM26; chebi:30089), C2H3O2, charge -1, SMILES CC(=O)[O-]
- an alcohol (MNXM730846; metacycM:Alcohols), H4O*, charge 0, SMILES [H]O[*]([H])([H])[H]
- an acetyl ester (MNXM729087; chebi:47622), C2H3O2*, charge 0, SMILES [*]OC(C)=O
- H2O (WATER; mnx:WATER), H2O, charge 0, SMILES [H]O[H]
EC numbers: 3.1.1.6 (acetylesterase)

The same reaction in each source database:
- MetaCyc ACETYLESTERASE-RXN: H2O + an acetyl ester => an alcohol + acetate + H+
